AMP biosynthesis via de novo pathway in Francisella tularensis subsp. tularensis (strain SCHU S4 / Schu 4)

Class: Purine metabolism

Sub-pathway: AMP from IMP
Step 1 of 2: Adenylosuccinate synthetase, gene purA (FTT_0204), UniProt Q5NI78, EC 6.3.4.4
  IMP + L-aspartate + GTP = N(6)-(1,2-dicarboxyethyl)-AMP + GDP + phosphate + 2 H(+) [RHEA:15753]
  Cofactors: Mg(2+)
  Location: Cytoplasm
  Evidence for the pathway: by sequence model
